Possible Homo sapiens genes, matched automatically to the figure's text: CYP17A1, HSD3B1, CYB5A, CYP1A1, STS, CYP19A1, HSD17B1, CYP3A7

Caption: Pathway of biosynthesis and metabolism of testosterone, primary estrogens and progesterone during pregnancy. StARD1, steroidogenic acute regulatory protein; CYP11A1, cholesterol side-chain cleavage enzyme; HSD3B1, 3beta-hydroxysteroid dehydrogenase; CYP17A1, 17α-hydroxylase/17,20-lyase; CYB5A, cytochrome b5; SULT2A1, sulfotransferase; STS, steroid sulfatase; AKR1C3, aldo-keto reductase type 1C3; HSD17B1, hydroxysteroid 17-beta dehydrogenase 1; CYP19A1, aromatase – cell membrane-located uptake carriers of DHEAS; SOAT, sodium dependent organic anion transporter; OATP2B1 and OAT4, organic anion transporters.
Paper: Androgens in maternal vascular and placental function: implications for preeclampsia pathogenesis. Sathish Kumar, et al. Reproduction. 2018 Nov;156(5):R155-R167. PMC6198264, F3
Pathway figure: Pathway of biosynthesis and metabolism of testosterone, primary estrogens and progesterone during pregnancy
